Molybdopterin biosynthesis in Staphylococcus haemolyticus (strain JCSC1435)

Class: Cofactor biosynthesis

Member: GTP 3',8-cyclase, gene moaA (SH0784), UniProt Q4L8D2, EC 4.1.99.22
  GTP + AH2 + S-adenosyl-L-methionine = (8S)-3',8-cyclo-7,8-dihydroguanosine 5'-triphosphate + 5'-deoxyadenosine + L-methionine + A + H(+) [RHEA:49576]
  Cofactors: [4Fe-4S] cluster
  Function: Catalyzes the cyclization of GTP to (8S)-3',8-cyclo-7,8-dihydroguanosine 5'-triphosphate.
  Evidence for the pathway: by sequence model
Member: Cyclic pyranopterin monophosphate synthase, gene moaC (SH0778), UniProt Q4L8D8, EC 4.6.1.17
  (8S)-3',8-cyclo-7,8-dihydroguanosine 5'-triphosphate = cyclic pyranopterin phosphate + diphosphate [RHEA:49580]
  Evidence for the pathway: by sequence model
